Reaction: 3-[(3aS,4S,5R,7aS)-5-Hydroxy-7a-methyl-1-oxooctahydro-1H-inden-4-yl]-3-hydroxypropanoyl-CoA <=> 3-[(3aS,4S,5R,7aS)-5-Hydroxy-7a-methyl-1-oxooctahydro-1H-inden-4-yl]-3-oxopropanoyl-CoA
KEGG reaction R13478

Equation:
3-[(3aS,4S,5R,7aS)-5-Hydroxy-7a-methyl-1-oxooctahydro-1H-inden-4-yl]-3-hydroxypropanoyl-CoA <=> 3-[(3aS,4S,5R,7aS)-5-Hydroxy-7a-methyl-1-oxooctahydro-1H-inden-4-yl]-3-oxopropanoyl-CoA

Compounds:
  3-[(3aS,4S,5R,7aS)-5-Hydroxy-7a-methyl-1-oxooctahydro-1H-inden-4-yl]-3-hydroxypropanoyl-CoA (C23005, C34H54N7O20P3S)
  3-[(3aS,4S,5R,7aS)-5-Hydroxy-7a-methyl-1-oxooctahydro-1H-inden-4-yl]-3-oxopropanoyl-CoA (C23006, C34H52N7O20P3S)

Orthologs:
  3-hydroxyl acyl-CoA dehydrogenase (scdE, K28225)
